Reaction: (8Z,11Z,14Z)-eicosatrienoate (MNXM1370278) + NADPH (MNXM738702) = neoabietadienal (MNXM165010) + NADP(+) (MNXM5) + H2O (WATER)
Not balanced or not checked.
Compounds:
- (8Z,11Z,14Z)-eicosatrienoate (MNXM1370278; chebi:71589), C20H33O2, charge -1, SMILES CCCCC/C=C\C/C=C\C/C=C\CCCCCCC(=O)[O-]
- NADPH (MNXM738702; chebi:57783), C21H26N7O17P3, charge -4, SMILES NC(=O)C1=CN([C@@H]2O[C@H](COP(=O)([O-])OP(=O)([O-])OC[C@H]3O[C@@H](N4C=NC5=C4N=CN=C5N)[C@H](OP(=O)([O-])[O-])[C@@H]3O)[C@@H](O)[C@H]2O)C=CC1
- neoabietadienal (MNXM165010; metacycM:CPD-8711), C20H30O, charge 0, SMILES CC(C)=C1C=C2CCC3[C@](C)(CCC[C@@]3(C)C=O)[C@H]2CC1
- NADP(+) (MNXM5; chebi:58349), C21H25N7O17P3, charge -3, SMILES NC(=O)C1=CC=C[N+]([C@@H]2O[C@H](COP(=O)([O-])OP(=O)([O-])OC[C@H]3O[C@@H](N4C=NC5=C4N=CN=C5N)[C@H](OP(=O)([O-])[O-])[C@@H]3O)[C@@H](O)[C@H]2O)=C1
- H2O (WATER; mnx:WATER), H2O, charge 0, SMILES [H]O[H]

The same reaction in each source database:
- ModelSEED: H2O + NADP + 2 H+ + neoabietadienal = NADPH + 8,11,14-Icosatrienoate

Names: aldehyde dehydrogenase [NAD(P)+]; ALDEHYDE-DEHYDROGENASE-NADORNOP+-RXN.c.metaexp.CPD-8120_CPD-8711_NADP_NADPH; ALDH; aldehyde:NAD(P)+ oxidoreductase; aldehyde dehydrogenase [NAD(P)(+)]
EC numbers: 1.2.1.5 (aldehyde dehydrogenase [NAD(P)(+)])
Source identifiers: ModelSEED rxn36568
MetaNetX MNXR181879
